Dietary Carbohydrates
Mus musculus, Comparative Toxicogenomics Database, MeSH D004040

Dietary Carbohydrates results in increased expression of mRNA:
- Cd36, Cnr1, Gpld1, Lipe, Pparg, Scd1, Tnf (PMID 20110567)

Dietary Carbohydrates results in decreased expression of mRNA:
- Acacb, G6pc3, Lipc, Pck1, Scarb1 (PMID 20110567)

Dietary Carbohydrates affects the expression of mRNA:
- Acaca, Fasn (PMID 20110567)

Dietary Carbohydrates results in decreased expression of protein:
- Adipoq (PMID 20110567)

Dietary Carbohydrates results in increased expression of protein:
- INS (PMID 20110567)

Interactions in context:
- [perfluorooctane sulfonic acid co-treated with Dietary Fats co-treated with Dietary Carbohydrates] results in increased expression of ABCD3 protein (PMID 32991729)
- [perfluorooctane sulfonic acid co-treated with Dietary Fats co-treated with Dietary Carbohydrates] results in increased expression of ACAA1A protein (PMID 32991729)
- [perfluorooctane sulfonic acid co-treated with Dietary Fats co-treated with Dietary Carbohydrates] results in increased expression of ACAA1B protein (PMID 32991729)
- [perfluorooctane sulfonic acid co-treated with Dietary Fats co-treated with Dietary Carbohydrates] results in increased expression of ACOT2 mRNA (PMID 32991729)
- [perfluorooctane sulfonic acid co-treated with Dietary Fats co-treated with Dietary Carbohydrates] results in increased expression of ACOT2 protein (PMID 32991729)
- [perfluorooctane sulfonic acid co-treated with Dietary Fats co-treated with Dietary Carbohydrates] results in increased expression of ACOX1 protein (PMID 32991729)
- [Vinyl Chloride co-treated with Dietary Fats co-treated with Dietary Carbohydrates] results in decreased expression of ACOX1 mRNA (PMID 37061008)
- [perfluorooctane sulfonic acid co-treated with Dietary Fats co-treated with Dietary Carbohydrates] results in increased expression of ALDH3A2 protein (PMID 32991729)
- [perfluorohexanesulfonic acid co-treated with Dietary Fats co-treated with Dietary Carbohydrates] results in increased expression of CD36 mRNA (PMID 32991729)
- [perfluorooctane sulfonic acid co-treated with Dietary Fats co-treated with Dietary Carbohydrates] results in increased expression of CD36 mRNA (PMID 32991729)
- [perfluorooctane sulfonic acid co-treated with Dietary Fats co-treated with Dietary Carbohydrates] results in increased expression of CES1 protein (PMID 32991729)
- [perfluorooctane sulfonic acid co-treated with Dietary Fats co-treated with Dietary Carbohydrates] results in increased expression of CES2A protein (PMID 32991729)
- [perfluorooctane sulfonic acid co-treated with Dietary Fats co-treated with Dietary Carbohydrates] results in increased expression of CIDEA mRNA (PMID 32991729)
- [perfluorooctane sulfonic acid co-treated with Dietary Fats co-treated with Dietary Carbohydrates] results in increased expression of CYP2C29 protein (PMID 32991729)
- [perfluorooctane sulfonic acid co-treated with Dietary Fats co-treated with Dietary Carbohydrates] results in increased expression of CYP2C37 protein (PMID 32991729)
- [perfluorooctane sulfonic acid co-treated with Dietary Fats co-treated with Dietary Carbohydrates] results in increased expression of CYP2C50 protein (PMID 32991729)
- [perfluorooctane sulfonic acid co-treated with Dietary Fats co-treated with Dietary Carbohydrates] results in increased expression of CYP4A12A protein (PMID 32991729)
- [perfluorohexanesulfonic acid co-treated with Dietary Fats co-treated with Dietary Carbohydrates] results in increased expression of CYP4A14 mRNA (PMID 32991729)
- [perfluorooctane sulfonic acid co-treated with Dietary Fats co-treated with Dietary Carbohydrates] results in increased expression of CYP4A14 mRNA (PMID 32991729)
- [perfluorooctane sulfonic acid co-treated with Dietary Fats co-treated with Dietary Carbohydrates] results in increased expression of CYP4A14 protein (PMID 32991729)
- [perfluorooctane sulfonic acid co-treated with Dietary Fats co-treated with Dietary Carbohydrates] results in increased expression of EHHADH mRNA (PMID 32991729)
- [perfluorooctane sulfonic acid co-treated with Dietary Fats co-treated with Dietary Carbohydrates] results in increased expression of EHHADH protein (PMID 32991729)
- [perfluorohexanesulfonic acid co-treated with Dietary Fats co-treated with Dietary Carbohydrates] results in increased expression of FABP4 mRNA (PMID 32991729)
- [perfluorohexanesulfonic acid co-treated with Dietary Fats co-treated with Dietary Carbohydrates] results in increased expression of FAS mRNA (PMID 32991729)
- [perfluorooctane sulfonic acid co-treated with Dietary Fats co-treated with Dietary Carbohydrates] results in increased expression of FAS mRNA (PMID 32991729)
- [perfluorohexanesulfonic acid co-treated with Dietary Fats co-treated with Dietary Carbohydrates] results in increased expression of GCLC mRNA (PMID 32991729)
- [perfluorooctane sulfonic acid co-treated with Dietary Fats co-treated with Dietary Carbohydrates] results in increased expression of GCLC mRNA (PMID 32991729)
- [Vinyl Chloride co-treated with Dietary Fats co-treated with Dietary Carbohydrates] results in increased activity of GOT1 protein (PMID 37061008)
- [Vinyl Chloride co-treated with Dietary Fats co-treated with Dietary Carbohydrates] results in increased activity of GPT protein (PMID 37061008)
- [perfluorooctane sulfonic acid co-treated with Dietary Fats co-treated with Dietary Carbohydrates] results in increased expression of GSTM3 mRNA (PMID 32991729)
- [perfluorooctane sulfonic acid co-treated with Dietary Fats co-treated with Dietary Carbohydrates] results in increased expression of GSTM3 protein (PMID 32991729)
- [Vinyl Chloride co-treated with Dietary Fats co-treated with Dietary Carbohydrates] results in decreased expression of LARP1 mRNA (PMID 37061008)
- [Vinyl Chloride co-treated with Dietary Fats co-treated with Dietary Carbohydrates] results in increased expression of MKI67 protein (PMID 37061008)
- [Vinyl Chloride co-treated with Dietary Fats co-treated with Dietary Carbohydrates] results in increased expression of MLXIPL mRNA (PMID 37061008)
- [Vinyl Chloride co-treated with Dietary Fats co-treated with Dietary Carbohydrates] results in increased expression of MYCN mRNA (PMID 37061008)
- [perfluorohexanesulfonic acid co-treated with Dietary Fats co-treated with Dietary Carbohydrates] results in increased expression of NFE2L2 mRNA (PMID 32991729)
- [perfluorooctane sulfonic acid co-treated with Dietary Fats co-treated with Dietary Carbohydrates] results in increased expression of NFE2L2 mRNA (PMID 32991729)
- [perfluorohexanesulfonic acid co-treated with Dietary Fats co-treated with Dietary Carbohydrates] results in increased expression of NQO1 mRNA (PMID 32991729)
- [perfluorooctane sulfonic acid co-treated with Dietary Fats co-treated with Dietary Carbohydrates] results in increased expression of NQO1 mRNA (PMID 32991729)
- [Vinyl Chloride co-treated with Dietary Fats co-treated with Dietary Carbohydrates] results in increased expression of PCNA protein (PMID 37061008)
- [perfluorooctane sulfonic acid co-treated with Dietary Fats co-treated with Dietary Carbohydrates] results in increased expression of SLC27A1 mRNA (PMID 32991729)

Effects on cell and tissue processes:
- [[perfluorohexanesulfonic acid co-treated with Dietary Fats co-treated with Dietary Carbohydrates] affects glycerophospholipid metabolic process] which affects the abundance of Glycerophospholipids, in Serum (PMID 32991729)
- [Dietary Fats co-treated with Dietary Carbohydrates] results in increased inflammatory response, in Adipocytes (PMID 28649594)
- [Dietary Fats co-treated with Dietary Carbohydrates] results in increased lipid catabolic process, in Adipose Tissue (PMID 28649594)
- [Dietary Carbohydrates deficiency co-treated with Amino Acids, Peptides, and Proteins] results in decreased lipid homeostasis, in Plasma (PMID 22771189)
- [[Dietary Carbohydrates deficiency co-treated with Amino Acids, Peptides, and Proteins] results in decreased lipid homeostasis] which results in increased abundance of Cholesterol, in Plasma (PMID 22771189)
- [[Dietary Carbohydrates deficiency co-treated with Amino Acids, Peptides, and Proteins] results in decreased lipid homeostasis] which results in increased abundance of Triglycerides, in Plasma (PMID 22771189)
- [Dietary Fats co-treated with Dietary Carbohydrates] results in increased necrotic cell death, in Adipocytes (PMID 28649594)
- [[perfluorohexanesulfonic acid co-treated with Dietary Fats co-treated with Dietary Carbohydrates] affects phosphatidylcholine metabolic process] which affects the abundance of Phosphatidylcholines, in Serum (PMID 32991729)
- [[perfluorooctane sulfonic acid co-treated with Dietary Fats co-treated with Dietary Carbohydrates] affects phosphatidylcholine metabolic process] which affects the abundance of Phosphatidylcholines, in Serum (PMID 32991729)
- [[perfluorohexanesulfonic acid co-treated with Dietary Fats co-treated with Dietary Carbohydrates] affects phosphatidylethanolamine metabolic process] which affects the abundance of Phosphatidylethanolamines, in Serum (PMID 32991729)
- [[perfluorooctane sulfonic acid co-treated with Dietary Fats co-treated with Dietary Carbohydrates] affects phosphatidylethanolamine metabolic process] which affects the abundance of Phosphatidylethanolamines, in Serum (PMID 32991729)
- [Vinyl Chloride co-treated with Dietary Fats co-treated with Dietary Carbohydrates] results in increased positive regulation of cell population proliferation, in Liver (PMID 37061008)
- [Dietary Fats co-treated with Dietary Carbohydrates] results in increased positive regulation of connective tissue replacement involved in inflammatory response wound healing, in Liver (PMID 37061008)
- Vinyl Chloride promotes the reaction [[Dietary Fats co-treated with Dietary Carbohydrates] results in increased positive regulation of connective tissue replacement involved in inflammatory response wound healing], in Liver (PMID 37061008)
- [Dietary Carbohydrates deficiency co-treated with Amino Acids, Peptides, and Proteins] results in increased positive regulation of macrophage chemotaxis, in Plasma (PMID 22771189)
- [Vinyl Chloride co-treated with Dietary Fats co-treated with Dietary Carbohydrates] affects RNA methylation, in Liver (PMID 37061008)
- [[perfluorohexanesulfonic acid co-treated with Dietary Fats co-treated with Dietary Carbohydrates] affects sphingomyelin metabolic process] which affects the abundance of Sphingomyelins, in Serum (PMID 32991729)
- [[perfluorooctane sulfonic acid co-treated with Dietary Fats co-treated with Dietary Carbohydrates] affects sphingomyelin metabolic process] which affects the abundance of Sphingomyelins, in Serum (PMID 32991729)
- [[perfluorohexanesulfonic acid co-treated with Dietary Fats co-treated with Dietary Carbohydrates] affects triglyceride metabolic process] which affects the abundance of Triglycerides, in Serum (PMID 32991729)
- [[perfluorooctane sulfonic acid co-treated with Dietary Fats co-treated with Dietary Carbohydrates] affects triglyceride metabolic process] which affects the abundance of Triglycerides, in Serum (PMID 32991729)
